Compound: Hypoglycin
KEGG compound C08287
Also called: Hypoglycin A; Hypoglycine A; L-Hypoglycin

[Properties]
- Formula: C7H11NO2
- Exact mass: 141.0790
- Mol weight: 141.17

[Classification]
- Phytochemical compounds > Others > Others > Others
- Natural toxins > Phytotoxins > Others > Others

[Cross-references]
- CAS: 156-56-9
- PubChem: 10485
- KNApSAcK: C00001372
- NIKKAJI: J85.271F
